# DC-SIGN-like protein (UniProt C0IP18, BMDBP02067)

Organism: Bos taurus
Type: enzyme
General function: Involved in sugar binding

## Associated metabolites
Sucrose